MNXR119544: membrane dipeptidase

Reaction: 3-benzyl-3,6 -bis(cysteinyl)- 6-(hydroxymethyl)-diketopiperazine (MNXM147769) + 2 glycine (MNXM29) = 3-benzyl-3,6 -bis(cysteinylglycine)- 6-(hydroxymethyl)-diketopiperazine (MNXM147770) + 2 H2O (WATER)
Mass and charge balanced.
Compounds:
- 3-benzyl-3,6 -bis(cysteinyl)- 6-(hydroxymethyl)-diketopiperazine (MNXM147769; metacycM:CPD-17048), C18H24N4O7S2, charge 0, SMILES [NH3+][C@@H](CS[C@@]1(CO)NC(=O)[C@@](CC2=CC=CC=C2)(SC[C@H]([NH3+])C(=O)[O-])NC1=O)C(=O)[O-]
- glycine (MNXM29; chebi:57305), C2H5NO2, charge 0, SMILES [NH3+]CC(=O)[O-]
- 3-benzyl-3,6 -bis(cysteinylglycine)- 6-(hydroxymethyl)-diketopiperazine (MNXM147770; metacycM:CPD-17047), C22H30N6O9S2, charge 0, SMILES [NH3+][C@@H](CS[C@@]1(CO)NC(=O)[C@@](CC2=CC=CC=C2)(SC[C@H]([NH3+])C(=O)NCC(=O)[O-])NC1=O)C(=O)NCC(=O)[O-]
- H2O (WATER; mnx:WATER), H2O, charge 0, SMILES [H]O[H]
EC numbers: 3.4.13.19 (membrane dipeptidase)

The same reaction in each source database:
- MetaCyc RXN-15682: 3-benzyl-3,6 -bis(cysteinylglycine)- 6-(hydroxymethyl)-diketopiperazine + 2 H2O => 3-benzyl-3,6 -bis(cysteinyl)- 6-(hydroxymethyl)-diketopiperazine + 2 glycine
- ModelSEED rxn48329: 2 H2O + 3-benzyl-3,6 -bis(cysteinylglycine)- 6-(hydroxymethyl)-DKP = 2 Glycine + 3-benzyl-3,6 -bis(cysteinyl)- 6-(hydroxymethyl)-DKP
